L-lysine biosynthesis via DAP pathway in Acidiphilium cryptum (strain JF-5)

Class: Amino-acid biosynthesis

Sub-pathway: (S)-tetrahydrodipicolinate from L-aspartate
Step 3 of 4: 4-hydroxy-tetrahydrodipicolinate synthase, gene dapA (Acry_1908), UniProt A5FZS7, EC 4.3.3.7
  L-aspartate 4-semialdehyde + pyruvate = (2S,4S)-4-hydroxy-2,3,4,5-tetrahydrodipicolinate + H2O + H(+) [RHEA:34171]
  Location: Cytoplasm
  Function: Catalyzes the condensation of (S)-aspartate-beta-semialdehyde [(S)-ASA] and pyruvate to 4-hydroxy-tetrahydrodipicolinate (HTPA).
  Evidence for the pathway: by sequence model
Step 4 of 4: 4-hydroxy-tetrahydrodipicolinate reductase, gene dapB (Acry_1055), UniProt A5FXD9, EC 1.17.1.8
  (S)-2,3,4,5-tetrahydrodipicolinate + NAD(+) + H2O = (2S,4S)-4-hydroxy-2,3,4,5-tetrahydrodipicolinate + NADH + H(+) [RHEA:35323]
  (S)-2,3,4,5-tetrahydrodipicolinate + NADP(+) + H2O = (2S,4S)-4-hydroxy-2,3,4,5-tetrahydrodipicolinate + NADPH + H(+) [RHEA:35331]
  Location: Cytoplasm
  Evidence for the pathway: by sequence model

Sub-pathway: LL-2,6-diaminopimelate from (S)-tetrahydrodipicolinate (succinylase route)
Step 3 of 3: Succinyl-diaminopimelate desuccinylase, gene dapE (Acry_1531), UniProt A5FYQ7, EC 3.5.1.18
  N-succinyl-(2S,6S)-2,6-diaminopimelate + H2O = (2S,6S)-2,6-diaminopimelate + succinate [RHEA:22608]
  Cofactors: Zn(2+), Co(2+)
  Function: Catalyzes the hydrolysis of N-succinyl-L,L-diaminopimelic acid (SDAP), forming succinate and LL-2,6-diaminopimelate (DAP), an intermediate involved in the bacterial biosynthesis of lysine and meso-diaminopimelic acid, an essential component of bacterial cell walls.
  Evidence for the pathway: by sequence model

Sub-pathway: DL-2,6-diaminopimelate from LL-2,6-diaminopimelate
Step 1 of 1: Diaminopimelate epimerase, gene dapF (Acry_2498), UniProt A5G1F7, EC 5.1.1.7
  (2S,6S)-2,6-diaminopimelate = meso-2,6-diaminopimelate [RHEA:15393]
  Location: Cytoplasm
  Function: Catalyzes the stereoinversion of LL-2,6-diaminopimelate (L,L-DAP) to meso-diaminopimelate (meso-DAP), a precursor of L-lysine and an essential component of the bacterial peptidoglycan.
  Evidence for the pathway: by sequence model
